ITIH3: innate immunity interactions
Curated in InnateDB. Organism: Homo sapiens.

- Complex of 103 interactors (physical association). anti bait coimmunoprecipitation, peripheral blood, PMID 22278372